LINC02728 (Homo sapiens): relations recorded in Comparative Toxicogenomics Database

LINC02728 is affected by 17beta-estradiol [PMID 31614463]; gold molecular entity [PMID 34973136]; titanium dioxide [PMID 34973136].